spm (ZFIN:ZDB-GENE-070117-2377)
GO-CAM causal activity model. Organism: Danio rerio.

Annotated activities:
- ZDB-GENE-070117-2377 acts causally upstream of or within central nervous system maturation [mutant phenotype: PMID 9007242]
- ZDB-GENE-070117-2377 acts causally upstream of or within ventricular system development [mutant phenotype: PMID 9007242]